Curated chemical-gene interactions, Comparative Toxicogenomics Database
Organism: Gymnogyps californianus

The compound results in increased expression of mRNA:
- ESR1, ESR2 (PMID 26372180)

Compound: Mitotane (MeSH D008939)
